Organism: Salmonella typhi

Sub-pathway: chorismate from D-erythrose 4-phosphate and phosphoenolpyruvate
Step 1 of 7: Phospho-2-dehydro-3-deoxyheptonate aldolase, Tyr-sensitive, gene aroF (STY2857), UniProt P0A1B6, EC 2.5.1.54
  D-erythrose 4-phosphate + phosphoenolpyruvate + H2O = 7-phospho-2-dehydro-3-deoxy-D-arabino-heptonate + phosphate [RHEA:14717]
  Location: Cytoplasm
Step 1 of 7: Phospho-2-dehydro-3-deoxyheptonate aldolase, Trp-sensitive, gene aroH (STY1763), UniProt Q8Z6I9, EC 2.5.1.54
  D-erythrose 4-phosphate + phosphoenolpyruvate + H2O = 7-phospho-2-dehydro-3-deoxy-D-arabino-heptonate + phosphate [RHEA:14717]
  Location: Cytoplasm
Step 2 of 7: 3-dehydroquinate synthase, gene aroB (STY4310), UniProt Q8Z205, EC 4.2.3.4
  7-phospho-2-dehydro-3-deoxy-D-arabino-heptonate = 3-dehydroquinate + phosphate [RHEA:21968]
  Cofactors: NAD(+), Co(2+), Zn(2+)
  Location: Cytoplasm
  Function: Catalyzes the conversion of 3-deoxy-D-arabino-heptulosonate 7-phosphate (DAHP) to dehydroquinate (DHQ).
  Evidence for the pathway: by sequence model
Step 3 of 7: 3-dehydroquinate dehydratase, gene aroD (STY1760), UniProt P24670, EC 4.2.1.10
  3-dehydroquinate = 3-dehydroshikimate + H2O [RHEA:21096] PMID:24957267
  Regulation: Inhibited by (2R)-2-methyl-3-dehydroquinic acid.
  Function: Involved in the third step of the chorismate pathway, which leads to the biosynthesis of aromatic amino acids. Catalyzes the cis-dehydration of 3-dehydroquinate (DHQ) and introduces the first double bond of the aromatic ring to yield 3-dehydroshikimate. The reaction involves the formation of an imine intermediate between the keto group of 3-dehydroquinate and the epsilon-amino group of Lys-170 at the active site.
  Evidence for the pathway: by sequence model
Step 4 of 7: Shikimate dehydrogenase (NADP(+)), gene aroE (STY4396), UniProt Q8Z1W5, EC 1.1.1.25
  shikimate + NADP(+) = 3-dehydroshikimate + NADPH + H(+) [RHEA:17737]
  Function: Involved in the biosynthesis of the chorismate, which leads to the biosynthesis of aromatic amino acids. Catalyzes the reversible NADPH linked reduction of 3-dehydroshikimate (DHSA) to yield shikimate (SA).
  Evidence for the pathway: by sequence model
Step 5 of 7: Shikimate kinase 1, gene aroK (STY4309), UniProt P63602, EC 2.7.1.71
  shikimate + ATP = 3-phosphoshikimate + ADP + H(+) [RHEA:13121]
  Cofactors: Mg(2+)
  Location: Cytoplasm
  Evidence for the pathway: by sequence model
Step 5 of 7: Shikimate kinase 2, gene aroL (STY0421), UniProt P63604, EC 2.7.1.71
  shikimate + ATP = 3-phosphoshikimate + ADP + H(+) [RHEA:13121]
  Cofactors: Mg(2+)
  Location: Cytoplasm
  Function: Catalyzes the specific phosphorylation of the 3-hydroxyl group of shikimic acid using ATP as a cosubstrate.
  Evidence for the pathway: by sequence model
Step 6 of 7: 3-phosphoshikimate 1-carboxyvinyltransferase, gene aroA (STY0978), UniProt P19786, EC 2.5.1.19
  3-phosphoshikimate + phosphoenolpyruvate => 5-O-(1-carboxyvinyl)-3-phosphoshikimate + phosphate [RHEA:21256]
  Location: Cytoplasm
  Evidence for the pathway: by sequence model
Step 7 of 7: Chorismate synthase, gene aroC (STY2616), UniProt P16280, EC 4.2.3.5
  5-O-(1-carboxyvinyl)-3-phosphoshikimate = chorismate + phosphate [RHEA:21020]
  Cofactors: FMNH2
  Function: Catalyzes the anti-1,4-elimination of the C-3 phosphate and the C-6 proR hydrogen from 5-enolpyruvylshikimate-3-phosphate (EPSP) to yield chorismate, which is the branch point compound that serves as the starting substrate for the three terminal pathways of aromatic amino acid biosynthesis. This reaction introduces a second double bond into the aromatic ring system.
  Evidence for the pathway: by sequence model

Pathway: chorismate biosynthesis (metabolic intermediate biosynthesis) in Salmonella typhi.
